A compound

[Reactions]
* this compound <=> (Z)-Alkanethial oxide (R12914, EC 5.3.99.12)

Name of this compound: (E)-Alk-1-en-1-SO-peroxol
KEGG compound C22413
Also called: (E)-S-Alk-1-en-1-ylthiohydroperoxide
